SMC5
Organism: Homo sapiens
Identifier: Q8IY18
Protein name: Structural maintenance of chromosomes protein 5

Regulation collected from pathway and interaction resources:
Signalling regulators without a cited paper, each acts on SMC5: ATM [SPIKE]
AR (Androgen receptor) regulates transcription of SMC5 [HTRIdb; PMID 20610535]
NR1I2 (Nuclear receptor subfamily 1 group I member 2) induces transcription of SMC5 [HTRI, HTRIdb, DoRothEA confidence D; PMID 19129222]
Binding partners, no direction known: EID3 [HINT, IntAct; PMID 32389690, 33961781]; SLF2 [HINT, IntAct; PMID 32389690, 33961781]; SMC6 [HINT, IntAct, Lit-BM-17; PMID 15601840, 18086888, 26496610, 33961781, 32389690, 11408570]

Intercellular roles and location: intracellular